Pathway figure: Multifunctional fluorescent nanodiamonds for intracellular thermometer and heating drives pro‐inflammatory polarization of macrophages
Paper: Single‐Cell Hyperthermia: Diamond Quantum Thermometry Reveals Thermal Control of Macrophage Polarization. Kaiqi Wu, et al. Adv Mater. 2025 Dec 07;38(8). PMC12878808, F1
Candidate Homo sapiens genes, from OCR of the figure and alias matching: TNF, IL6, CXCL10

Caption: Schematic of Multifunctional fluorescent nanodiamonds for intracellular thermometer and heating drives pro‐inflammatory polarization of macrophages. a) Fluorescent nanodiamonds (FND) decorated with croconium (CR) dyes (FND‐CR) serve as both intracellular nano‐heaters and quantum sensors. Photothermal CR dyes embedded in the nanogel layer generate heat upon near‐infrared (NIR, 810 nm) irradiation. The FND core contains nitrogen‐vacancy (NV−) centers that enable nanoscale temperature sensing via optically detected magnetic resonance (ODMR), where temperature‐dependent zero‐field splitting (ΔD) between spin sublevels |ms = 0⟩ and |ms = ±1⟩ is used for thermal readout. Radical sensing is performed via T 1 relaxometry, which detects local paramagnetic species based on spin relaxation dynamics between spin sublevels |ms = 0⟩ and |ms = ±1⟩. b) NIR‐induced lysosomal heating triggers oxidative stress and lysosomal membrane permeabilization (LMP) (①), leading to the upregulation of tumor necrosis factor (TNF) signaling pathway‐related genes, including Tpl2 and PI3K (②). This, in turn, drives the transcriptional upregulation of pro‐inflammatory (M1) mediators such as Ptgs2, Il1b, Il6, and Cxcl10 (③). c) Localized lysosomal hyperthermia ultimately drives macrophage polarization from the M0 toward the pro‐inflammatory M1 state. Figure 1 created with BioRender.com
